Ortholog: homeobox protein Mohawk
KEGG ortholog K24890
Symbol: MKX

Functional classification:
* KEGG Orthology (KO) > Brite Hierarchies > Protein families: genetic information processing > Transcription factors
* Transcription factors > Eukaryotic type > Helix-turn-helix > Homeo domain TALE

Genes in model organisms:
* Homo sapiens (human): MKX
* Mus musculus (house mouse): Mkx
* Drosophila melanogaster (fruit fly): CG11617
* Rattus norvegicus (rat): Mkx
* Danio rerio (zebrafish): mkxb, mkxa

References:
* Anderson DM et al. Mohawk is a novel homeobox gene expressed in the developing mouse embryo. Dev Dyn 235:792-801 (2006) PMID:16408284
